Organism: Homo sapiens

Regulation collected from pathway and interaction resources:
- PRKCA (Protein kinase C alpha type) acts on [this gene product] [PhosphoSite, iPTMnet, phosphoELM; PMID 15946941, 18803695]
- [this gene product] ([this gene product]) acts on [this gene product] [SIGNOR, iPTMnet; PMID 15946941]
- PRKACA (cAMP-dependent protein kinase catalytic subunit alpha) acts on [this gene product] [Kinexus, PhosphoSite, iPTMnet, phosphoELM; PMID 15946941]
- Signalling regulators without a cited paper, each activates [this gene product]: EPHB2, MAPK1 [KEGG]
- Signalling regulators without a cited paper, each acts on [this gene product]: PRKX, PRKY [PhosphoSite, phosphoELM]
- Signalling regulators without a cited paper, each inhibits [this gene product]: RCVRN [KEGG]
- E2F4 (Transcription factor E2F4) regulates transcription of [this gene product] [HTRIdb; PMID 17531812]
- Phosphorylation at Ser23 by PRKACA [KEA, PhosphoSite, phosphoELM; PMID 15946941]; PRKX [PhosphoSite, phosphoELM]; PRKY [PhosphoSite, phosphoELM]
- Phosphorylation at Ser36 by PRKACA [KEA, PhosphoSite, phosphoELM; PMID 15946941]; PRKCA [PhosphoSite, phosphoELM]; PRKX [PhosphoSite, phosphoELM]; PRKY [PhosphoSite, phosphoELM]
- Phosphorylation at Ser490 by [this gene product] [SIGNOR; PMID 15946941]

Intercellular roles and location: intracellular, receptor

Target: GRK7
Identifier: Q8WTQ7
Protein name: Opsin kinase GRK7